Relations of Homo sapiens SLITRK4 in Comparative Toxicogenomics Database, through Pathway Commons
Pathway Commons computed the links between genes from records about chemicals. Many just mean that two genes share a chemical or a treatment in the cited papers.

SLITRK4 has its expression controlled by ESR2 [PMID 20404318]; NOG [PMID 27188386].
SLITRK4 is affected by 14-Deoxy-11,12-didehydroandrographolide [PMID 22101062]; 17beta-estradiol [PMID 20404318, 20660070, 31614463, 36828454]; 4-\{[(5,5,8,8-tetramethyl-5,6,7,8-tetrahydronaphthalen-2-yl)carbonyl]amino\}benzoic acid [PMID 16982809]; Rosiglitazone [PMID 16982809]; aldehyde [PMID 25014914]; benzo[a]pyrene [PMID 27901495]; bisphenol A [PMID 30816183, 36828454]; butanal [PMID 26079696]; dorsomorphin [PMID 27188386]; doxorubicin [PMID 29803840]; entinostat [PMID 26272509, 27188386]; lead(0) [PMID 28903495]; methylmercury chloride [PMID 28001369]; nickel atom [PMID 24768652, 25583101]; pentanal [PMID 26079696]; progesterone [PMID 20660070]; propanal [PMID 26079696]; silicon dioxide [PMID 23806026]; sodium arsenite [PMID 25879800]; sunitinib [PMID 31533062]; testosterone [PMID 33359661]; trichostatin A [PMID 24935251, 26705709, 27188386]; valproic acid [PMID 23179753, 24935251, 25979313, 26272509, 26705709, 27188386]; vorinostat [PMID 27188386]; zearalenone [PMID 36828454].
SLITRK4 is affected by zoledronic acid [PMID 24714768].